NAD(+) biosynthesis in Methanococcus maripaludis (strain DSM 14266 / JCM 13030 / NBRC 101832 / S2 / LL)

Class: Cofactor biosynthesis

Sub-pathway: NAD(+) from nicotinamide D-ribonucleotide
Step 1 of 1: Nicotinamide-nucleotide adenylyltransferase, gene MMP1578, UniProt Q6LWX6, EC 2.7.7.1
  beta-nicotinamide D-ribonucleotide + ATP + H(+) = diphosphate + NAD(+) [RHEA:21360]
  Location: Cytoplasm
  Evidence for the pathway: by sequence model

Sub-pathway: iminoaspartate from L-aspartate (dehydrogenase route)
Step 1 of 1: L-aspartate dehydrogenase, gene nadX (MMP0737), UniProt Q6LZ92, EC 1.4.1.21
  L-aspartate + NADP(+) + H2O = oxaloacetate + NH4(+) + NADPH + H(+) [RHEA:11784]
  L-aspartate + NAD(+) + H2O = oxaloacetate + NH4(+) + NADH + H(+) [RHEA:11788]
  Function: Specifically catalyzes the NAD or NADP-dependent dehydrogenation of L-aspartate to iminoaspartate.
  Evidence for the pathway: by sequence model
